Pathway: Type I polyketide structures
KEGG reference pathway map01052
Class: Metabolism > Metabolism of terpenoids and polyketides

## Orthologs on the map
6-deoxyerythronolide-B synthase EryAI (eryAI, K10817) [EC 2.3.1.94]
6-deoxyerythronolide B hydroxylase (eryF, CYP107A, K14366) [EC 1.14.15.35]
erythronolide mycarosyltransferase (eryBV, K14367) [EC 2.4.1.328]
3-alpha-mycarosylerythronolide B desosaminyl transferase (eryCIII, K14368) [EC 2.4.1.278]
erythromycin 12 hydroxylase (eryK, CYP113A, K14370) [EC 1.14.13.154]
avermectin polyketide synthase AveA1 (aveA1, K14371)
cytochrome P450 hydroxylase (aveE, CYP171A, K14372) [EC 1.14.-.-]
C-5 ketoreductase (aveF, K14373)
avermectin B 5-O-methyltransferase (aveD, K14374) [EC 2.1.1.-]
dTDP-L-oleandrosyltransferase (aveBI, K14375) [EC 2.4.1.-]
amide synthase (rifF, asm9, K15466)
27-O-demethylrifamycin SV methyltransferase (rif14, K15467) [EC 2.1.1.315]
myxalamid-type polyketide synthase MxaF (mxaF, K15641)
myxalamid-type polyketide synthase MxaD (mxaD, K15642)
myxalamid-type polyketide synthase MxaB (mxaB, K15643)
rifamycin polyketide synthase modules 1, 2 and 3 (rifA, K15670) [EC 6.2.1.74]
rifamycin polyketide synthase modules 4, 5 and 6 (rifB, K15671)
rifamycin polyketide synthase modules 7 and 8 (rifC_D, K15672)
rifamycin polyketide synthase modules 9 and 10 (rifE, K15673)
tylactone synthase 1 (tylG1, K15988)
tylactone mycaminosyltransferase (tylMII, K15989) [EC 2.4.1.316]
tylactone mycaminosyltransferase auxiliary protein (tylMIII, K15990)
20-oxo-5-O-mycaminosyltylactone 23-monooxygenase (tylHI, CYP105L1, K15991) [EC 1.14.15.34]
cytochrome P450 TylI (tylI, CYP113B, K15992)
O-mycaminosyltylonolide 6-deoxyallosyltransferase (tylN, K15993) [EC 2.4.1.317]
demethyllactenocin mycarosyltransferase (tylCV, K15994) [EC 2.4.1.318]
3-alpha-mycarosylerythronolide B desosaminyl transferase auxiliary protein (eryCII, K15997)
narbonolide/10-deoxymethynolide synthase (pikAI, K16000) [EC 2.3.1.240, 2.3.1.239]
narbonolide/10-deoxymethynolide synthase (pikAII, K16001) [EC 2.3.1.240, 2.3.1.239]
narbonolide/10-deoxymethynolide synthase (pikAIII, K16002) [EC 2.3.1.240, 2.3.1.239]
narbonolide synthase (pikAIV, K16003) [EC 2.3.1.240]
narbonolide/10-deoxymethynolide desosaminyltransferase (desVII, K16004) [EC 2.4.1.277]
narbonolide/10-deoxymethynolide desosaminyltransferase auxiliary protein (desVIII, K16005)
pikromycin synthase (pikC, CYP107L, K16006) [EC 1.14.15.33]
8,8a-deoxyoleandolide synthase 1 (oleAI, K16007)
cytochrome P450 monooxygenase OleP (oleP, CYP107D, K16008)
glycosyltransferase OleGII (oleGII, K16009)
desosaminyltransferase OleGI (oleGI, K16010)
flavoprotein hydroxylase (rif19, K16022)
acetyltransferase (rif20, K16023)
methoxymalonate biosynthesis protein (asm13, K16024)
methoxymalonate biosynthesis acyl carrier protein (asm14, K16025)
2-hydroxy-3-oxopropanoyl-[acyl-carrier-protein] 3-hydroxylase (asm15, fkbI, K16026) [EC 1.2.99.11]
methoxymalonate biosynthesis protein (asm16, K16027)
O-methyltransferase (asm17, K16028)
ansamitocin polyketide synthase A (asmA, K16029)
ansamitocin polyketide synthase B (asmB, K16030)
ansamitocin polyketide synthase C (asmC, K16031)
ansamitocin polyketide synthase D (asmD, K16032)
FADH2-dependent halogenase (asm12, K16033)
20-O-methyltransferase (asm7, K16034)
7-O-carbamoyltransferase (asm21, K16035) [EC 2.1.3.-]
3-O-acyltransferase (asm19, K16036)
4,5-epoxidase (asm11, K16037)
N-methyltransferase (asm10, K16038) [EC 2.1.1.-]
niddamycin polyketide synthase 1 (nidA1, K16372)
niddamycin polyketide synthase 3 (nidA3, K16373)
niddamycin polyketide synthase 4/5 (nidA4_5, K16374)
polyketide synthase FkbB (fkbB, K16375)
polyketide synthase FkbC (fkbC, K16376)
polyketide synthase FkbA (fkbA, K16377)
pipecolate-incorporating enzyme (rapP, fkbP, K16378)
cytochrome P450 C-9 hydroxylase (fkbD, rapJ, K16379)
cytochrome P450 RapN (rapN, K16380)
31-O-methyltransferase (fkbM, K16381)
polyene macrolide polyketide synthase, loading module (amphA, nysA, K16382)
polyene macrolide polyketide synthase, A-type KR domains (amphB, nysB, K16383)
polyene macrolide polyketide synthase (amphC, nysC, K16384)
polyene macrolide polyketide synthase, KS-AT-KR-ACP domains (amphI, nysI, K16385)
polyene macrolide polyketide synthase (amphJ, nysJ, K16386)
polyene macrolide polyketide synthase (amphK, nysK, K16387)
polyene glycosyltransferase (amphDI, nysDI, K16388)
cytochrome P450 monooxygenase (amphN, nysN, K16389)
cytochrome P450 monooxygenase (amphL, nysL, K16390)
pimaricinolide synthase, loading module (pimS0, K16391)
candicidin polyketide synthase FscA (fscA, K16392)
candicidin polyketide synthase FscB (fscB, K16393)
epothilone polyketide synthase A (epoA, K16394)
epothilone synthetase B (epoB, K16395)
epothilone polyketide synthase C (epoC, K16396)
epothilone polyketide synthase D (epoD, K16397)
epothilone polyketide synthase E (epoE, K16398)
epothilone polyketide synthase F (epoF, K16399)
cytochrome P450 enzyme (epoK, K16400)
soraphen polyketide synthase A (sorA, K16401)
soraphen polyketide synthase B (sorB, K16402)
O-methyltransferase (sorM, K16403)
reductase (sorR, K16404)
stigmatellin polyketide synthase StiA (stiA, K16405)
stigmatellin polyketide synthase StiB (stiB, K16406)
stigmatellin polyketide synthase StiC (stiC, K16407)
stigmatellin polyketide synthase StiD (stiD, K16408)
stigmatellin polyketide synthase StiE (stiE, K16409)
stigmatellin polyketide synthase StiF (stiF, K16410)
stigmatellin polyketide synthase StiG (stiG, K16411)
stigmatellin polyketide synthase StiH (stiH, K16412)
stigmatellin polyketide synthase StiJ (stiJ, K16413)
methyltransferase (stiK, K16414)
cytochrome P450 dependent monooxygenase (stiL, K16415)
myxalamid-type nonribosomal peptide synthetase MxaA (mxaA, K16416)
myxalamid-type polyketide synthase MxaC (mxaC, K16417)
mycolactone core lactone polyketide synthase MlsA1 (mlsA1, K16418)
mycolactone side chain polyketide synthase (mlsB, K16419)
rapamycin polyketide synthase A/B/C (rapA_B_C, K16420)
mycolactone core lactone polyketide synthase MlsA2 (mlsA2, K16450)
pimaricinolide synthase PimS1 (pimS1, K19203)
pimaricinolide synthase PimS2 (pimS2, K19204)
pimaricinolide synthase PimS3 (pimS3, K19205)
pimaricinolide synthase PimS4 (pimS4, K19206)
candicidin polyketide synthase FscD (fscD, K19207)
candicidin polyketide synthase FscE (fscE, K19208)
niddamycin polyketide synthase 2 (nidA2, K20786)
candicidin polyketide synthase FscC (fscC, K20787)
myxalamid-type polyketide synthase MxaE (mxaE, K20788)
cytochrome P450 hydroxylase (CYP140A7, K20789) [EC 1.14.-.-]
tylactone synthase 2 (tylG2, K24555)
tylactone synthase 3 (tylG3, K24556)
tylactone synthase 4 (tylG4, K24557)
tylactone synthase 5 (tylG5, K24558)
6-deoxyerythronolide B synthase EryAII (eryAII, K24563) [EC 2.3.1.94]
6-deoxyerythronolide B synthase EryAIII (eryAIII, K24564) [EC 2.3.1.94]
8,8a-deoxyoleandolide synthase 2 (oleAII, K24565)
8,8a-deoxyoleandolide synthase 3 (oleAIII, K24566)
avermectin polyketide synthase AveA2 (aveA2, K24567)
avermectin polyketide synthase AveA3 (aveA3, K24568)
avermectin polyketide synthase AveA4 (aveA4, K24569)
candicidin polyketide synthase FscF (fscF, K25145)

## Compounds
Tacrolimus (C01375)
Tylosin (C01457)
Rifamycin B (C01848)
Erythromycin (C01912)
Oleandomycin (C01946)
Amphotericin B (C06573)
Candicidin D (C06690)
Sirolimus (C07909)
Natamycin (C08073)
Soraphen A (C11300)
Avermectin A1a (C11984)
Methymycin (C11996)
Pikromycin (C11999)
Ansamitocin P-3 (C12045)
Immunomycin (C12102)
Stigmatellin A (C12148)
Mycolactone (C12151)
Niddamycin (C12152)
Epothilone A (C12153)
Nystatin A1 (C12155)
Myxalamid S (C12157)
Mycolactone C (C21275)
Mycolactone D (C21276)
Mycolactone E (C21277)
Mycolactone F (C21278)

## Related pathways
Biosynthesis of 12-, 14- and 16-membered macrolides (map00522)
Biosynthesis of ansamycins (map01051)
